pseudouridine
Type: small molecule
Organism: Homo sapiens
Identifier: CHEBI:17802

Curated causal relations that act on it:
1. PUDP (Pseudouridine-5'-phosphatase) up-regulates the quantity of pseudouridine (small molecule) by chemical modification.
  Evidence (PMID 20722631; Homo sapiens): Purified human recombinant HDHD1 dephosphorylated pseudouridine 5′-phosphate with a kcat of 1.6 s−1, a Km of 0.3 μM and a catalytic efficiency at least 1000-fold higher than that on which it acted on other phosphate esters, including 5′-UMP.
2. pseudouridine 5'-phosphate(2-) (small molecule) up-regulates the quantity of pseudouridine (small molecule) as its precursor.
  Evidence (PMID 20722631; Homo sapiens): Purified human recombinant HDHD1 dephosphorylated pseudouridine 5′-phosphate with a kcat of 1.6 s−1, a Km of 0.3 μM and a catalytic efficiency at least 1000-fold higher than that on which it acted on other phosphate esters, including 5′-UMP.